L-rhamnose metabolism in Salmonella typhimurium (strain LT2 / SGSC1412 / ATCC 700720)

Class: Carbohydrate metabolism

Member: L-rhamnose mutarotase, gene rhaM (STM4043), UniProt Q7CPC4, EC 5.1.3.32
  alpha-L-rhamnose = beta-L-rhamnose [RHEA:25584]
  Location: Cytoplasm
  Evidence for the pathway: by sequence model
